MNXR149175: ATP:cob(I)yrinic acid-a,c-diamide Cobeta-adenosyltransferase

Reaction: H(+) (MNXM1) + ATP (MNXM3) + Cob(I)yrinate diamide (MNXM741369) = triphosphate (MNXM332) + adenosylcob(III)yrinate a,c-diamide (MNXM735498)
Mass and charge balanced.
EC numbers: 2.5.1.17 (corrinoid adenosyltransferase)

The same reaction in each source database:
- KEGG R05220 (ATP:cob(I)yrinic acid-a,c-diamide Cobeta-adenosyltransferase): Cob(I)yrinate a,c diamide + ATP <=> Adenosyl cobyrinate a,c diamide + Triphosphate
- ModelSEED rxn03535 (ATP:cob(I)yrinic acid-a,c-diamide Cobeta-adenosyltransferase; ATP:cob(I)alamin Cobeta-adenosyltransferase; ATP:corrinoid adenosyltransferase; CobA; CobO; R05220; aquacob(I)alamin adenosyltransferase; aquocob(I)alamin vitamin B12s adenosyltransferase; cob(I)alamin adenosyltransferase; cob(I)yrinic acid a,c-diamide adenosyltransferase): ATP + Cob(I)yrinate diamide = Triphosphate + Adenosyl cobyrinate diamide
